1,3-dihexadecanoyl-2-(9Z-octadecenoyl)glycerol + H2O = 1-hexadecanoyl-2-(9Z-octadecenoyl)-glycerol + hexadecanoate + H(+)
Rhea reaction RHEA:40979

Left side:
- 1,3-dihexadecanoyl-2-(9Z-octadecenoyl)glycerol [1,3-dipalmitoyl-2-oleoylglycerol]: CHEBI:75688; formula C53H100O6, charge 0; SMILES CCCCCCCC/C=C\CCCCCCCC(=O)OC(COC(=O)CCCCCCCCCCCCCCC)COC(=O)CCCCCCCCCCCCCCC
- H2O [water]: CHEBI:15377; formula H2O, charge 0; SMILES O
Right side:
- 1-hexadecanoyl-2-(9Z-octadecenoyl)-glycerol [1-palmitoyl-2-oleoylglycerol]: CHEBI:75585; formula C37H70O5, charge 0; SMILES CCCCCCCC/C=C\CCCCCCCC(=O)OC(CO)COC(=O)CCCCCCCCCCCCCCC
- hexadecanoate: CHEBI:7896; formula C16H31O2, charge -1; SMILES CCCCCCCCCCCCCCCC(=O)[O-]
- H(+) [hydron]: CHEBI:15378; formula H, charge 1; SMILES [H+]
Reaction SMILES (left to right): CCCCCCCC/C=C\CCCCCCCC(=O)OC(COC(=O)CCCCCCCCCCCCCCC)COC(=O)CCCCCCCCCCCCCCC.[H]O[H]>>CCCCCCCC/C=C\CCCCCCCC(=O)OC(CO)COC(=O)CCCCCCCCCCCCCCC.CCCCCCCCCCCCCCCC(=O)[O-].[H+]
Status: approved, chemically balanced.
General form of 1 reaction(s):
- 1,3-dihexadecanoyl-2-(9Z-octadecenoyl)glycerol + H2O = 2-(9Z-octadecenoyl)-3-hexadecanoyl-sn-glycerol + hexadecanoate + H(+) (RHEA:40635)

Enzymes curated in Swiss-Prot (6 proteins, 6 organisms):
- Rattus norvegicus (Rat): Plb1, Phospholipase B1, membrane-associated (O54728; physiological direction left-to-right; experimental; PMID:9442064)
- Cavia porcellus (Guinea pig): PLB1, Phospholipase B1, membrane-associated (O70320; physiological direction left-to-right; by similarity)
- Homo sapiens (Human): PLB1, Phospholipase B1, membrane-associated (Q6P1J6; physiological direction left-to-right; by similarity)
- Monodelphis domestica (Gray short-tailed opossum): PLB1, Phospholipase B1, membrane-associated (Q06HQ7; physiological direction left-to-right; by similarity)
- Mus musculus (Mouse): Plb1, Phospholipase B1, membrane-associated (Q3TTY0; physiological direction left-to-right; by similarity)
- Oryctolagus cuniculus (Rabbit): PLB1, Phospholipase B1, membrane-associated (Q05017; physiological direction left-to-right; by similarity)

Literature: PMID:9442064
